Regulon: AgaR regulon
Species: Clostridium difficile 630
Database: RegPrecise 3
Biological process: N-acetylgalactosamine utilization
Regulator family: GntR/Others
Regulator locus tag: CD3452
Regulog: AgaR - Clostridia-2
Regulator type: Transcription factor
Size: 5 genes in 3 operons
Method: comparative genomics reconstruction; positions are relative to the first gene's start codon

Regulated operons:
Operon agaZ
  Sites: TAAGTGGTTATTACCACAAT at -251 (score 5.9); AAATTGGTAATAACCACTTT at -106 (score 5.9)
  agaZ (CD3451): Tagatose-6-phosphate kinase (EC 2.7.1.144)
Operon agaR-agaA
  Sites: AAAGTGGTTATTACCAATTT at -182 (score 5.9); ATTGTGGTAATAACCACTTA at -37 (score 5.9)
  agaR (CD3452): Transcriptional regulator of N-Acetylgalactosamine utilization, GntR family
  agaA (CD3453): N-acetylglucosamine-6-phosphate deacetylase (EC 3.5.1.25)
Operon agaS-agaY
  Sites: TTAGTGGTAATTACCACTTT at -246 (score 6.1); AAAGTGGGTATAACCTCATT at -53 (score 5.1)
  agaS (CD3449): Galactosamine-6-phosphate isomerase (EC 5.3.1.-)
  agaY (CD3448): Tagatose 1,6-diphosphate aldolase (EC 4.1.2.40)
